# Lymphoma, Diffuse
Organism: Homo sapiens
Source: DisGeNet, disease

Members (21):
BCL10, BCL2, BCL6, BHMT, CASP10, CBS, CHEK2, CSF2, CSF3, CYP2E1, EPHX1, FPGS, HLA-DRB1, IFNA2, MTHFR, PRF1, RAD54B, RAD54L, SHMT1, TFRC, TYMS